# GYS1 deficiency
KEGG variant 2997v1, Homo sapiens
Type: Loss of function
Gene: GYS1  glycogen synthase 1

[Variations]
mutations; OmimVar: 138570

[Networks]
Glycogen metabolism (nt06017)

[Diseases]
Glycogen storage disease type 0b (H01949)

[References]
Kollberg G et al. Cardiomyopathy and exercise intolerance in muscle glycogen storage disease 0. N Engl J Med 357:1507-14 (2007) PMID:17928598
